Cytidine Monophosphate
Salmo salar, Comparative Toxicogenomics Database, MeSH D003568

Effects on cell and tissue processes:
- [Dichlorodiphenyl Dichloroethylene affects regulation of nucleotide metabolic process] which results in increased abundance of Cytidine Monophosphate, in Hepatocytes, Cells, Cultured (PMID 29148584)
